Caption: The function of significant modules and nodes of genetic sub-network in the brain of SAMP8 mice. GO functional annotation (left) and KEGG pathway enrichment (right) of 10 modules. Red rectangle nodes are modules, and blue round nodes are GO terms and KEGG pathways, respectively. The size of the node corresponds to its direct neighbors.
Paper: Nodes and biological processes identified on the basis of network analysis in the brain of the senescence accelerated mice as an Alzheimer's disease animal model. Xiao-rui Cheng, et al. Front Aging Neurosci. 2013;5:65. PMC3810591, F7
Pathway figure: Function of significant modules and nodes of genetic sub-network in the brain of SAMP8 mice
